A drug

## Properties
Formula: C27H43F2N3O5
Exact mass: 527.3171
Mol weight: 527.64

## Efficacy
Antineoplastic, Antimetabolite

## Targets
RRM1

## Pathways of the targets
Purine metabolism (hsa00230)
Pyrimidine metabolism (hsa00240)

## Interactions
Drug interaction

## Class
Antineoplastic
DG02018  Antimetabolite
DG01958  Nucleic acid derivative, antineoplastic
DG01439  Arabinofuranosyl type antineoplastic

This drug is Gemcitabine elaidate (USAN/INN).
KEGG drug D10222

## Classification
Anatomical Therapeutic Chemical (ATC) classification > L ANTINEOPLASTIC AND IMMUNOMODULATING AGENTS > L01 ANTINEOPLASTIC AGENTS > L01B ANTIMETABOLITES > L01BC Pyrimidine analogues > L01BC05 Gemcitabine
Drug groups > Antineoplastic > DG02018  Antimetabolite > DG01958  Nucleic acid derivative, antineoplastic > DG01439  Arabinofuranosyl type antineoplastic > DG00688  Gemcitabine
Target-based classification of drugs > Enzymes > Oxidoreductases (EC1) > Ribonucleoside-diphosphate reductase > RRM1

## Comment
See Gemcitabine
ATC code: L01BC05
Chemical structure group: DG00688
Product (DG00688): D01155<JP/US>

## Cross-references
CAS: 210829-30-4
PubChem: 163312253
ChEBI: 177710
